RHEA:30487: N,N-dihydroxy-L-isoleucine + H(+) = (1E,2S)-2-methylbutanal oxime + CO2 + H2O

Left side:
- N,N-dihydroxy-L-isoleucine [N,N-dihydroxy-L-isoleucinate]: CHEBI:61133; formula C6H12NO4, charge -1; SMILES CC[C@H](C)[C@@H](C(=O)[O-])N(O)O
- H(+) [hydron]: CHEBI:15378; formula H, charge 1; SMILES [H+]
Right side:
- (1E,2S)-2-methylbutanal oxime: CHEBI:134628; formula C5H11NO, charge 0; SMILES CC[C@H](C)/C=N/O
- CO2 [carbon dioxide]: CHEBI:16526; formula CO2, charge 0; SMILES O=C=O
- H2O [water]: CHEBI:15377; formula H2O, charge 0; SMILES O
Reaction SMILES (left to right): CC[C@H](C)[C@@H](C(=O)[O-])N(O)O.[H+]>>[H]/C(=N\O)[C@@H](C)CC.O=C=O.[H]O[H]
Status: approved, chemically balanced.
Cross-references: MetaCyc RXN-9639; KEGG R10029
Comment: This reaction may be spontaneous. RHEA:30487 part of RHEA:28602.

Literature: PMID:10636899, PMID:15122013
